Automatic matches of the figure's words to Homo sapiens gene names (unchecked): JAK2, TYK2, STAT6, JAK3, STAT5B, STAT4, STAT2, JAK1, STAT5A, STAT3, STAT1, ECD, TTN

Caption: The cytokine receptor is a transmembrane protein comprising an extracellular ligand binding domain (ECD), a single pass transmembrane domain (TMD), and an intracellular domain (ICD). The ECD folds into two fibronectin type III (FNIII) domains, D1 and D2. The γc receptors are members of the cytokine receptor homology class I (CRH) family that include receptors for growth hormone, erythropoietin, prolactin, and various interleukins (, ). The defining features of the CRH I family include conserved cysteine residues (depicted by yellow bars) involved in disulfide bonds in the D1 domain and a WSXWS primary sequence motif (depicted by red bars) in the D2 domain. During the initiation step, the cytokine or interleukin (IL) in this case interacts with the ECD of its α-/β-chain receptor forming the site 1 interface. This leads to the intermediate step where the 1:1 complex can associate with the shared common gamma-chain (γc) receptor. The binding of the γc receptor involves an interface between the interleukin and γc called site 2a and an interface between D2 regions of the α-/β-chain and γc receptors called site 2b. The bringing together of the α-/β-chain and γc receptors by the interleukin activates the classical janus kinase and signal transducers and activators of transcription (JAK/STAT) pathway and other signaling pathways.
Paper: Structural Insights into the Common γ-Chain Family of Cytokines and Receptors from the Interleukin-7 Pathway. Scott T. R. Walsh. Immunol Rev. ;250(1):303-316. PMC3471675, F1
Pathway figure: Structural Insights into the Common Gamma-Chain Family of Cytokines and Receptors from the Interleukin-7 Pathway
